MNXR157446: Iron chelate transport via ABC system

Reaction: Iron chelate [side 1] + H(+) [side 1] + ADP [side 1] + phosphate [side 1] = Iron chelate [side 2] + ATP [side 1] + H2O [side 1]
Mass and charge balanced. Transport between compartments.

The same reaction in each source database:
- BiGG FECHEabcpp (Iron chelate transport via ABC system): ADP C10H12N5O10P2 [cytosol] + H+ [cytosol] + Phosphate [cytosol] + Iron chelate [cytosol] = ATP C10H12N5O13P3 [cytosol] + H2O H2O [cytosol] + Iron chelate [extracellular]
